Pathway figure: Illustrations of the AHA classification of precursor lesions and their progression pathway
Paper: Statins, LDL-C and Beyond: A Contemporary Review of Atherosclerotic Cardiovascular Risk Assessment and Management. Andrew Fancher, et al. J Lipid Atheroscler. 2026 May;15(2). PMC13213260, F1

Caption: AHA, American Heart Association
